Left side:
- ADP [ADP(3−)] (outside): CHEBI:456216; formula C10H12N5O10P2, charge -3; SMILES Nc1ncnc2c1ncn2[C@@H]1O[C@H](COP(=O)([O-])OP(=O)([O-])[O-])[C@@H](O)[C@H]1O
- diphosphate [diphosphate(3−)] (inside): CHEBI:33019; formula HO7P2, charge -3; SMILES O=P([O-])([O-])OP(=O)([O-])O
Right side:
- ADP [ADP(3−)] (inside): CHEBI:456216; formula C10H12N5O10P2, charge -3; SMILES Nc1ncnc2c1ncn2[C@@H]1O[C@H](COP(=O)([O-])OP(=O)([O-])[O-])[C@@H](O)[C@H]1O
- diphosphate [diphosphate(3−)] (outside): CHEBI:33019; formula HO7P2, charge -3; SMILES O=P([O-])([O-])OP(=O)([O-])O
Reaction SMILES (left to right): NC1=NC=NC2=C1N=CN2[C@@H]1O[C@H](COP(=O)([O-])OP(=O)([O-])[O-])[C@@H](O)[C@H]1O.O=P([O-])([O-])OP(=O)([O-])O>>NC1=NC=NC2=C1N=CN2[C@@H]1O[C@H](COP(=O)([O-])OP(=O)([O-])[O-])[C@@H](O)[C@H]1O.O=P([O-])([O-])OP(=O)([O-])O
Status: approved, transport across a membrane, chemically balanced.

Enzymes curated in Swiss-Prot (10 proteins, 7 organisms):
- Homo sapiens (Human): SLC25A24, Mitochondrial adenyl nucleotide antiporter SLC25A24 (Q6NUK1; experimental; PMID:15123600); SLC25A23, Mitochondrial adenyl nucleotide antiporter SLC25A23 (Q9BV35; experimental; PMID:15123600)
- Bos taurus (Bovine): SLC25A24, Mitochondrial adenyl nucleotide antiporter SLC25A24 (A5PJZ1; by similarity)
- Danio rerio (Zebrafish) (Brachydanio rerio): slc25a24, Mitochondrial adenyl nucleotide antiporter SLC25A24 (Q66L49; by similarity)
- Mus musculus (Mouse): Slc25a23, Mitochondrial adenyl nucleotide antiporter SLC25A23 (Q6GQS1; by similarity); Slc25a24, Mitochondrial adenyl nucleotide antiporter SLC25A24 (Q8BMD8; by similarity)
- Oryctolagus cuniculus (Rabbit): SLC25A24, Mitochondrial adenyl nucleotide antiporter SLC25A24 (O18757; by similarity)
- Xenopus laevis (African clawed frog): slc25a24-b, Mitochondrial adenyl nucleotide antiporter SLC25A24-B (Q7T0U6; by similarity); slc25a24-a, Mitochondrial adenyl nucleotide antiporter SLC25A24-A (Q7ZY36; by similarity)
- Xenopus tropicalis (Western clawed frog) (Silurana tropicalis): slc25a24, Mitochondrial adenyl nucleotide antiporter SLC25A24 (Q5XHA0; by similarity)

Literature: PMID:15123600

These participants make up RHEA:73671: ADP(out) + diphosphate(in) = ADP(in) + diphosphate(out)
